An enzyme

Reaction
* sporulenol = tetraprenyl-beta-curcumene + H2O

Reactions in KEGG
* Sporulenol <=> Tetraprenyl-beta-curcumene + H2O (R10269)

Substrates
* sporulenol

Products
* tetraprenyl-beta-curcumene; H2O

This enzyme is sporulenol synthase.
EC 4.2.1.137
Class: Lyases > Carbon-oxygen lyases > Hydro-lyases
Systematic name: tetraprenyl-beta-curcumene---sporulenol cyclase
Also called: sqhC (gene name)

Comment
* The reaction occurs in the reverse direction. Isolated from Bacillus subtilis. Similar sesquarterpenoids are present in a number of Bacillus species.

Orthologs
* sporulenol synthase (sqhC, K18115)

History
* EC 4.2.1.137 created 2012

References
* Sato T et al. Sesquarterpenes (C35 terpenes) biosynthesized via the cyclization of a linear C35 isoprenoid by a tetraprenyl-beta-curcumene synthase and a tetraprenyl-beta-curcumene cyclase: identification of a new terpene cyclase. J Am Chem Soc 133:9734-7 (2011) PMID:21627333
